EC 2.4.2.46: galactan 5-O-arabinofuranosyltransferase

Reaction catalysed:
- Adds an alpha-D-arabinofuranosyl group from trans,octacis-decaprenylphospho-beta-D-arabinofuranose at the 5-O-position of the eighth, tenth and twelfth galactofuranose unit of the galactofuranan chain of [beta-D-galactofuranosyl-(1->5)-beta-D-galactofuranosyl-(1->6)]14-beta-D-galactofuranosyl-(1->5)-beta-D-galactofuranosyl-(1->4)-alpha-L-rhamnopyranosyl-(1->3)-N-acetyl-alpha-D-glucosaminyl-diphospho-trans,octacis-decaprenol
Comments:
- Isolated from Mycobacterium tuberculosis and Corynebacterium glutamicum.
- These arabinofuranosyl groups form the start of an arabinofuranan chain as part of the of the cell wall in mycobacteria.
Class: Transferases (EC 2.-.-.-) > Glycosyltransferases (EC 2.4.-.-) > Pentosyltransferases (EC 2.4.2.-)
Pathways recorded on its proteins:
- Cell wall biogenesis; cell wall polysaccharide biosynthesis (6)

Swiss-Prot proteins (6 in 6 organisms):
- Corynebacterium glutamicum (strain ATCC 13032 / DSM 20300 / JCM 1318 / BCRC 11384 / CCUG 27702 / LMG 3730 / NBRC 12168 / NCIMB 10025 / NRRL B-2784 / 534): aftA (Q8NTW4)
- Mycobacterium bovis (strain ATCC BAA-935 / AF2122/97): aftA (Q7TVN5)
- Mycobacterium leprae (strain TN): aftA (Q9CDA6)
- Mycobacterium tuberculosis (strain ATCC 25618 / H37Rv): aftA (P9WN03)
- Mycobacterium tuberculosis (strain CDC 1551 / Oshkosh): aftA (P9WN02)
- Mycolicibacterium smegmatis (strain ATCC 700084 / mc(2)155) (Mycobacterium smegmatis): aftA (A0R611)
